Tetrathionate (SMP0576638)

Organism: Salmonella enterica subsp. enterica serovar Typhimurium str. LT2
Category: Metabolite Pathway / Signaling

Description:
The tetrathionate effector pathway enables facultative anaerobic bacteria to use tetrathionate (S₄O₆²⁻) as a terminal electron acceptor during anaerobic respiration, particularly in the gut or other low-oxygen environments where alternative electron acceptors are available. This pathway is regulated by the TtrSR two-component system, with TtrR functioning as the response regulator. Upon sensing tetrathionate through the sensor kinase TtrS, TtrR becomes phosphorylated and activates transcription of the ttr operon, which encodes the tetrathionate reductase complex. Key genes in the TtrR regulog include: ttrA – Encodes the catalytic molybdopterin-containing subunit of the tetrathionate reductase, responsible for the reduction of tetrathionate to thiosulfate. ttrB – Encodes the iron-sulfur cluster subunit, which facilitates electron transfer within the reductase complex. ttrC – Encodes the membrane anchor subunit, which likely helps stabilize the complex and supports electron transfer from the quinone pool.

Proteins:
cAMP-activated global transcriptional regulator CRP; Reductase; Transcriptional regulator

Genes in the diagram:
ttrB, ttrC, ttrA, crp

Compounds and other labels in the diagram:
2b,3a,7a,12a-Tetrahydroxy-5b-cholanoic acid; Activator binding site; D-Glucose; Gluconeogenesis; L-Malic acid; operator; Promoter; Protein; terminator; Thiosulfate; transcriptional regulator

References:
PMID 36479628, PMID 6280141, PMID 6280140, PMID 9278503